Organism: Homo sapiens

Ligands in cell-cell communication lists:
- WNT1 (Proto-oncogene Wnt-1): listed by CellCall (via LIANA), CellChatDB (via LIANA), CellChatDB v2, Cellinker (via LIANA), ICELLNET v2, LIANA consensus, OmniPath ligrecextra; WNT signalling; secreted signaling; KEGG: hsa04310; Wnt pathway; PMID 23209147, 28733458
- WNT10B (Protein Wnt-10b): listed by CellCall (via LIANA), CellChatDB (via LIANA), CellChatDB v2, Cellinker (via LIANA), ICELLNET v2, LIANA consensus, OmniPath ligrecextra; WNT signalling; secreted signaling; KEGG: hsa04310; Wnt pathway; PMID 23209147, 29979633
- WNT3 (Proto-oncogene Wnt-3): listed by CellCall (via LIANA), CellChatDB (via LIANA), CellChatDB v2, Cellinker (via LIANA), ICELLNET v2, LIANA consensus, OmniPath ligrecextra; WNT signalling; secreted signaling; KEGG: hsa04310; Wnt pathway; PMID 23209147, 24032637, 35303793
- WNT3A (Protein Wnt-3a): listed by CellCall (via LIANA), CellChatDB (via LIANA), CellChatDB v2, Cellinker (via LIANA), ICELLNET v2, LIANA consensus, OmniPath ligrecextra; WNT signalling; secreted signaling; KEGG: hsa04310; Wnt pathway; PMID 23209147, 24032637, 35303793
- WNT7A (Protein Wnt-7a): listed by CellCall (via LIANA), CellChatDB (via LIANA), CellChatDB v2, Cellinker (via LIANA), ICELLNET v2, LIANA consensus, OmniPath ligrecextra; WNT signalling; secreted signaling; KEGG: hsa04310; Wnt pathway; PMID 23209147, 28733458
- WNT7B (Protein Wnt-7b): listed by CellCall (via LIANA), CellChatDB (via LIANA), CellChatDB v2, Cellinker (via LIANA), ICELLNET v2, LIANA consensus, OmniPath ligrecextra; WNT signalling; secreted signaling; KEGG: hsa04310; Wnt pathway; PMID 23209147, 28733458
- WNT10A (Protein Wnt-10a): listed by CellCall (via LIANA), CellChatDB (via LIANA), CellChatDB v2, Cellinker (via LIANA), LIANA consensus, OmniPath ligrecextra; WNT signalling; secreted signaling; KEGG: hsa04310; PMID 23209147
- WNT16 (Protein Wnt-16): listed by CellCall (via LIANA), CellChatDB (via LIANA), CellChatDB v2, Cellinker (via LIANA), LIANA consensus, OmniPath ligrecextra; WNT signalling; secreted signaling; KEGG: hsa04310; PMID 23209147
- WNT2 (Protein Wnt-2): listed by CellCall (via LIANA), CellChatDB (via LIANA), CellChatDB v2, Cellinker (via LIANA), LIANA consensus, OmniPath ligrecextra; WNT signalling; secreted signaling; KEGG: hsa04310; PMID 23209147
- WNT2B (Protein Wnt-2b): listed by CellCall (via LIANA), CellChatDB (via LIANA), CellChatDB v2, Cellinker (via LIANA), LIANA consensus, OmniPath ligrecextra; WNT signalling; secreted signaling; KEGG: hsa04310; PMID 23209147
- WNT4 (Protein Wnt-4): listed by CellCall (via LIANA), CellChatDB (via LIANA), CellChatDB v2, Cellinker (via LIANA), LIANA consensus, OmniPath ligrecextra; WNT signalling; secreted signaling; KEGG: hsa04310; PMID 23209147
- WNT6 (Protein Wnt-6): listed by CellCall (via LIANA), CellChatDB (via LIANA), CellChatDB v2, Cellinker (via LIANA), LIANA consensus, OmniPath ligrecextra; WNT signalling; secreted signaling; KEGG: hsa04310; PMID 23209147
- WNT8A (Protein Wnt-8a): listed by CellCall (via LIANA), CellChatDB (via LIANA), CellChatDB v2, Cellinker (via LIANA), LIANA consensus, OmniPath ligrecextra; WNT signalling; secreted signaling; KEGG: hsa04310; PMID 23209147
- WNT8B (Protein Wnt-8b): listed by CellCall (via LIANA), CellChatDB (via LIANA), CellChatDB v2, Cellinker (via LIANA), LIANA consensus, OmniPath ligrecextra; WNT signalling; secreted signaling; KEGG: hsa04310; PMID 23209147
- WNT9A (Protein Wnt-9a): listed by CellCall (via LIANA), CellChatDB (via LIANA), CellChatDB v2, Cellinker (via LIANA), LIANA consensus, OmniPath ligrecextra; WNT signalling; secreted signaling; KEGG: hsa04310; PMID 23209147
- WNT9B (Protein Wnt-9b): listed by CellCall (via LIANA), CellChatDB (via LIANA), CellChatDB v2, Cellinker (via LIANA), LIANA consensus, OmniPath ligrecextra; WNT signalling; secreted signaling; KEGG: hsa04310; PMID 23209147
- WNT5B (Protein Wnt-5b): listed by ICELLNET (via LIANA), ICELLNET v2, LIANA consensus; Wnt pathway; PMID 34017835
- APCDD1 (Protein APCDD1): listed by OmniPath ligrecextra; inhibition
- BAMBI (BMP and activin membrane-bound inhibitor homolog): listed by OmniPath ligrecextra; stimulation
- RNF43 (E3 ubiquitin-protein ligase RNF43): listed by OmniPath ligrecextra; inhibition
- ZNRF3 (E3 ubiquitin-protein ligase ZNRF3): listed by OmniPath ligrecextra; inhibition

Receptor: FZD7+LRP6